MNXR124040: alpha-methylgalactoside:proton symport

Reaction: PMF [side 1] + methyl alpha-D-galactoside [side 1] = PMF [side 2] + methyl alpha-D-galactoside [side 2]
Mass and charge balanced. Transport between compartments.

The same reaction in each source database:
- MetaCyc TRANS-RXN0-519 (alpha-methylgalactoside:proton symport): methyl-alpha-D-galactopyranoside [outside] + H+ [outside] <=> methyl-alpha-D-galactopyranoside [inside] + H+ [inside]
- ModelSEED rxn42811 (alpha-methylgalactoside:proton symport): H+ [outside] + 1-Methyl-D-galactopyranoside [outside] = H+ [inside] + 1-Methyl-D-galactopyranoside [inside]
